Ortholog: methyl halide transferase
KEGG ortholog K21552
Symbol: HOL
EC: 2.1.1.165

## Functional classification
- KEGG Orthology (KO) > Not Included in Pathway or Brite > Unclassified: metabolism > Enzymes with EC numbers
- Enzymes > 2. Transferases > 2.1  Transferring one-carbon groups > 2.1.1  Methyltransferases > 2.1.1.165  methyl halide transferase

## Genes in model organisms
- Arabidopsis thaliana (thale cress): HOL1, HOL2, HOL3
- Oryza sativa japonica (Japanese rice): 4334753, 4340167

## References
- Itoh N et al. Involvement of S-adenosylmethionine-dependent halide/thiol methyltransferase (HTMT) in methyl halide emissions from agricultural plants: isolation and characterization of an HTMT-coding gene from Raphanus sativus (daikon radish). BMC Plant Biol 9:116 (2009) doi:10.1186/1471-2229-9-116
- Nagatoshi Y and Nakamura T. Characterization of three halide methyltransferases in Arabidopsis thaliana. Plant Biotechnol 24:503-506 (2007) doi:10.5511/plantbiotechnology.24.503
